Lipopolysaccharides (part 4 of 46)
Homo sapiens, Comparative Toxicogenomics Database, MeSH D008070

- [S-(1,2-dichlorovinyl)cysteine affects the susceptibility to Lipopolysaccharides] which results in increased expression of B3GAT2 mRNA (PMID 35811015)
- [S-(1,2-dichlorovinyl)cysteine co-treated with Lipopolysaccharides] results in increased expression of B3GAT2 mRNA (PMID 35811015)
- [S-(1,2-dichlorovinyl)cysteine affects the susceptibility to Lipopolysaccharides] which results in increased expression of B3GNT3 mRNA (PMID 35811015)
- [S-(1,2-dichlorovinyl)cysteine co-treated with Lipopolysaccharides] results in decreased expression of B3GNT3 mRNA (PMID 35811015)
- [S-(1,2-dichlorovinyl)cysteine affects the susceptibility to Lipopolysaccharides] which results in increased expression of B3GNT8 mRNA (PMID 35811015)
- [S-(1,2-dichlorovinyl)cysteine co-treated with Lipopolysaccharides] results in decreased expression of B3GNT8 mRNA (PMID 35811015)
- [S-(1,2-dichlorovinyl)cysteine co-treated with Lipopolysaccharides] results in increased expression of B4GALNT1 mRNA (PMID 35811015)
- [S-(1,2-dichlorovinyl)cysteine affects the susceptibility to Lipopolysaccharides] which results in increased expression of B4GALT2 mRNA (PMID 35811015)
- S-(1,2-dichlorovinyl)cysteine inhibits the reaction [Lipopolysaccharides results in increased expression of B4GALT5 mRNA] (PMID 35811015)
- [S-(1,2-dichlorovinyl)cysteine affects the susceptibility to Lipopolysaccharides] which results in increased expression of B4GAT1 mRNA (PMID 35811015)
- S-(1,2-dichlorovinyl)cysteine inhibits the reaction [Lipopolysaccharides results in increased expression of BAALC mRNA] (PMID 35811015)
- [S-(1,2-dichlorovinyl)cysteine affects the susceptibility to Lipopolysaccharides] which results in increased expression of BAAT mRNA (PMID 35811015)
- [S-(1,2-dichlorovinyl)cysteine co-treated with Lipopolysaccharides] results in increased expression of BAAT mRNA (PMID 35811015)
- Ditiocarb inhibits the reaction [[Lipopolysaccharides co-treated with IFNG protein] results in increased expression of BACE1 mRNA] (PMID 28242320)
- [Lipopolysaccharides co-treated with IFNG protein] results in increased expression of BACE1 mRNA (PMID 28242320)
- pimagedine inhibits the reaction [[Lipopolysaccharides co-treated with IFNG protein] results in increased expression of BACE1 mRNA] (PMID 28242320)
- 3-(4-methylphenylsulfonyl)-2-propenenitrile inhibits the reaction [Lipopolysaccharides results in increased expression of BAG3 mRNA] (PMID 22020323)
- 3-(4-methylphenylsulfonyl)-2-propenenitrile inhibits the reaction [Lipopolysaccharides results in increased expression of BAG3 protein] (PMID 22020323)
- Dactinomycin inhibits the reaction [Lipopolysaccharides results in increased expression of BAG3 mRNA] (PMID 22020323)
- Lipopolysaccharides promotes the reaction [SP1 protein binds to BAG3 promoter] (PMID 22020323)
- MAPK8 gene mutant form inhibits the reaction [Lipopolysaccharides results in increased expression of BAG3 protein] (PMID 22020323)
- NFKBIA gene mutant form inhibits the reaction [Lipopolysaccharides results in increased expression of BAG3 protein] (PMID 22020323)
- pyrazolanthrone inhibits the reaction [Lipopolysaccharides results in increased expression of BAG3 mRNA] (PMID 22020323)
- pyrazolanthrone inhibits the reaction [Lipopolysaccharides results in increased expression of BAG3 protein] (PMID 22020323)
- [S-(1,2-dichlorovinyl)cysteine affects the susceptibility to Lipopolysaccharides] which results in increased expression of BAIAP2-DT mRNA (PMID 35811015)
- [S-(1,2-dichlorovinyl)cysteine co-treated with Lipopolysaccharides] results in decreased expression of BAIAP2-DT mRNA (PMID 35811015)
- [S-(1,2-dichlorovinyl)cysteine affects the susceptibility to Lipopolysaccharides] which results in increased expression of BAIAP2L1 mRNA (PMID 35811015)
- [S-(1,2-dichlorovinyl)cysteine co-treated with Lipopolysaccharides] results in increased expression of BAIAP2L1 mRNA (PMID 35811015)
- [NAT10 protein affects the susceptibility to Lipopolysaccharides] which affects the expression of BANF1 mRNA (PMID 35877022)
- S-(1,2-dichlorovinyl)cysteine inhibits the reaction [Lipopolysaccharides results in increased expression of BARX2 mRNA] (PMID 35811015)
- [S-(1,2-dichlorovinyl)cysteine affects the susceptibility to Lipopolysaccharides] which results in increased expression of BATF2 mRNA (PMID 35811015)
- adenosine-3',5'-cyclic phosphorothioate inhibits the reaction [Bucladesine inhibits the reaction [Lipopolysaccharides results in increased expression of BAX protein]] (PMID 16822680)
- alpha-cyano-(3,4-dihydroxy)-N-benzylcinnamide inhibits the reaction [daphnetin inhibits the reaction [Lipopolysaccharides results in increased expression of BAX protein]] (PMID 37209277)
- alpha-Tocopherol affects the reaction [Lipopolysaccharides results in increased expression of BAX protein] (PMID 11805214)
- Bucladesine inhibits the reaction [Lipopolysaccharides results in increased expression of BAX protein] (PMID 16822680)
- Cilostazol inhibits the reaction [Lipopolysaccharides results in increased expression of BAX protein] (PMID 16822680)
- daphnetin inhibits the reaction [Lipopolysaccharides results in increased expression of BAX protein] (PMID 37209277)
- HIPK1 protein inhibits the reaction [MIR335 mRNA inhibits the reaction [Lipopolysaccharides results in increased expression of BAX protein]] (PMID 36052886)
- KR-31612 inhibits the reaction [Lipopolysaccharides results in increased expression of BAX protein] (PMID 11805214)
- Lipopolysaccharides promotes the reaction [SREBF2 protein binds to BAX promoter] (PMID 33677747)
- lipoxin A4 inhibits the reaction [Lipopolysaccharides results in increased expression of BAX protein] (PMID 23063943)
- MIR22 inhibits the reaction [Quercetin inhibits the reaction [Lipopolysaccharides results in increased expression of BAX protein]] (PMID 32329368)
- MIR335 mRNA inhibits the reaction [Lipopolysaccharides results in increased expression of BAX protein] (PMID 36052886)
- MIR590 mRNA inhibits the reaction [Lipopolysaccharides results in increased expression of BAX protein] (PMID 33677747)
- N''-cyano-N-(6-amino-3,4-dihydro-3-hydroxy-2-methyl-2-dimethoxymethyl-2H-benzopyran-4-yl)-N'-benzylguanidine inhibits the reaction [Lipopolysaccharides results in increased expression of BAX protein] (PMID 11805214)
- NEAT1 affects the reaction [Lipopolysaccharides results in increased expression of BAX protein] (PMID 34687491)
- Quercetin inhibits the reaction [Lipopolysaccharides results in increased expression of BAX protein] (PMID 32329368)
- REG3A protein inhibits the reaction [daphnetin inhibits the reaction [Lipopolysaccharides results in increased expression of BAX protein]] (PMID 37209277)
- SREBF2 protein affects the reaction [Lipopolysaccharides results in increased expression of BAX protein] (PMID 33677747)
- TLR4 protein inhibits the reaction [NEAT1 affects the reaction [Lipopolysaccharides results in increased expression of BAX protein]] (PMID 34687491)
- UBE2I protein inhibits the reaction [Lipopolysaccharides results in increased expression of BAX protein] (PMID 33677747)
- ZNF644 mRNA alternative form inhibits the reaction [MIR335 mRNA inhibits the reaction [Lipopolysaccharides results in increased expression of BAX protein]] (PMID 36052886)
- ZNF644 mRNA alternative form promotes the reaction [Lipopolysaccharides results in increased expression of BAX protein] (PMID 36052886)
- [S-(1,2-dichlorovinyl)cysteine affects the susceptibility to Lipopolysaccharides] which results in increased expression of BBOX1 mRNA (PMID 35811015)
- S-(1,2-dichlorovinyl)cysteine inhibits the reaction [Lipopolysaccharides results in decreased expression of BBOX1-AS1 mRNA] (PMID 35811015)
- [Lipopolysaccharides co-treated with Resveratrol] results in increased expression of BBS2 mRNA (PMID 26667767)
- S-(1,2-dichlorovinyl)cysteine inhibits the reaction [Lipopolysaccharides results in increased expression of BCL11A mRNA] (PMID 35811015)
- 6-chloro-2,3,4,9-tetrahydro-1H-carbazole-1-carboxamide inhibits the reaction [catalpol inhibits the reaction [Lipopolysaccharides results in decreased expression of BCL2 protein]] (PMID 37436358)
- adenosine-3',5'-cyclic phosphorothioate inhibits the reaction [Bucladesine inhibits the reaction [Lipopolysaccharides results in decreased expression of BCL2 protein]] (PMID 16822680)
- alpha-cyano-(3,4-dihydroxy)-N-benzylcinnamide promotes the reaction [daphnetin inhibits the reaction [Lipopolysaccharides results in decreased expression of BCL2 protein]] (PMID 37209277)
- alpha-Tocopherol affects the reaction [Lipopolysaccharides results in decreased expression of BCL2 protein] (PMID 11805214)
- Bucladesine inhibits the reaction [Lipopolysaccharides results in decreased expression of BCL2 protein] (PMID 16822680)
- catalpol inhibits the reaction [Lipopolysaccharides results in decreased expression of BCL2 protein] (PMID 37436358)
- Cilostazol inhibits the reaction [Lipopolysaccharides results in decreased expression of BCL2 protein] (PMID 16822680)
- daphnetin inhibits the reaction [Lipopolysaccharides results in decreased expression of BCL2 protein] (PMID 37209277)
- [Dehydroascorbic Acid co-treated with Lipopolysaccharides] results in increased expression of BCL2 protein (PMID 20166893)
- FANCA mRNA alternative form affects the reaction [Lipopolysaccharides results in decreased expression of BCL2 protein] (PMID 37483096)
- HDAC5 protein inhibits the reaction [semaglutide inhibits the reaction [Lipopolysaccharides results in decreased expression of BCL2 protein]] (PMID 36075570)
- (+)-JQ1 compound inhibits the reaction [Lipopolysaccharides results in increased expression of BCL2 mRNA] (PMID 25725100)
- KR-31612 affects the reaction [Lipopolysaccharides results in decreased expression of BCL2 protein] (PMID 11805214)
- lipoxin A4 inhibits the reaction [Lipopolysaccharides results in decreased expression of BCL2 protein] (PMID 23063943)
- MIR17 inhibits the reaction [Lipopolysaccharides results in decreased expression of BCL2 protein] (PMID 37483096)
- N''-cyano-N-(6-amino-3,4-dihydro-3-hydroxy-2-methyl-2-dimethoxymethyl-2H-benzopyran-4-yl)-N'-benzylguanidine inhibits the reaction [Lipopolysaccharides results in decreased expression of BCL2 protein] (PMID 11805214)
- NEAT1 affects the reaction [Lipopolysaccharides results in decreased expression of BCL2 protein] (PMID 34687491)
- PCNA affects the reaction [FANCA mRNA alternative form affects the reaction [Lipopolysaccharides results in decreased expression of BCL2 protein]] (PMID 37483096)
- puerarin inhibits the reaction [Lipopolysaccharides results in decreased expression of BCL2 protein] (PMID 35331853)
- REG3A protein inhibits the reaction [daphnetin inhibits the reaction [Lipopolysaccharides results in decreased expression of BCL2 protein]] (PMID 37209277)
- semaglutide inhibits the reaction [Lipopolysaccharides results in decreased expression of BCL2 protein] (PMID 36075570)
- SIRT1 protein affects the reaction [catalpol inhibits the reaction [Lipopolysaccharides results in decreased expression of BCL2 protein]] (PMID 37436358)
- [Tetradecanoylphorbol Acetate co-treated with Calcimycin] inhibits the reaction [semaglutide inhibits the reaction [Lipopolysaccharides results in decreased expression of BCL2 protein]] (PMID 36075570)
- TLR4 protein inhibits the reaction [NEAT1 affects the reaction [Lipopolysaccharides results in decreased expression of BCL2 protein]] (PMID 34687491)
- TRPM7 protein inhibits the reaction [MIR17 inhibits the reaction [Lipopolysaccharides results in decreased expression of BCL2 protein]] (PMID 37483096)
- [S-(1,2-dichlorovinyl)cysteine affects the susceptibility to Lipopolysaccharides] which results in increased expression of BCL2A1 mRNA (PMID 35811015)
- 2-(4-morpholinyl)-8-phenyl-4H-1-benzopyran-4-one inhibits the reaction [Lipopolysaccharides results in increased expression of BCL2L1 protein] (PMID 18789402)
- (+)-JQ1 compound inhibits the reaction [Lipopolysaccharides results in increased expression of BCL2L1 mRNA] (PMID 25725100)
- pyrrolidine dithiocarbamic acid inhibits the reaction [Lipopolysaccharides results in increased expression of BCL2L1 protein] (PMID 18789402)
- Sirolimus inhibits the reaction [Lipopolysaccharides results in increased expression of BCL2L1 protein] (PMID 18789402)
- [S-(1,2-dichlorovinyl)cysteine affects the susceptibility to Lipopolysaccharides] which results in increased expression of BCL2L1-AS1 mRNA (PMID 35811015)
- [S-(1,2-dichlorovinyl)cysteine co-treated with Lipopolysaccharides] results in increased expression of BCL2L1-AS1 mRNA (PMID 35811015)
- (+)-JQ1 compound inhibits the reaction [Lipopolysaccharides results in increased expression of BCL3 mRNA] (PMID 25725100)
- [S-(1,2-dichlorovinyl)cysteine affects the susceptibility to Lipopolysaccharides] which results in increased expression of BCL3 mRNA (PMID 35811015)
- [S-(1,2-dichlorovinyl)cysteine co-treated with Lipopolysaccharides] results in increased expression of BCL3 mRNA (PMID 35811015)
- [S-(1,2-dichlorovinyl)cysteine affects the susceptibility to Lipopolysaccharides] which results in increased expression of BCL9L mRNA (PMID 35811015)
- [S-(1,2-dichlorovinyl)cysteine affects the susceptibility to Lipopolysaccharides] which results in increased expression of BCORP1 mRNA (PMID 35811015)
- 2-(4-morpholinyl)-8-phenyl-4H-1-benzopyran-4-one inhibits the reaction [Lipopolysaccharides results in increased expression of BDKRB1 protein] (PMID 29775649)
- 4-(4-fluorophenyl)-2-(4-hydroxyphenyl)-5-(4-pyridyl)imidazole inhibits the reaction [Lipopolysaccharides results in increased expression of BDKRB1 protein] (PMID 29775649)
- ethyl 6-(N-(2-chloro-4-fluorophenyl)sulfamoyl)cyclohex-1-ene-1-carboxylate inhibits the reaction [Lipopolysaccharides results in increased expression of BDKRB1 mRNA] (PMID 29775649)
- [S-(1,2-dichlorovinyl)cysteine affects the susceptibility to Lipopolysaccharides] which results in increased expression of BDKRB1 mRNA (PMID 35811015)
- S-(1,2-dichlorovinyl)cysteine inhibits the reaction [Lipopolysaccharides results in increased expression of BDKRB2 mRNA] (PMID 35811015)
- [S-(1,2-dichlorovinyl)cysteine affects the susceptibility to Lipopolysaccharides] which results in increased expression of BEAN1 mRNA (PMID 35811015)
- [S-(1,2-dichlorovinyl)cysteine co-treated with Lipopolysaccharides] results in decreased expression of BEAN1 mRNA (PMID 35811015)
- [S-(1,2-dichlorovinyl)cysteine affects the susceptibility to Lipopolysaccharides] which results in increased expression of BEAN1-AS1 mRNA (PMID 35811015)
- [S-(1,2-dichlorovinyl)cysteine co-treated with Lipopolysaccharides] results in decreased expression of BEAN1-AS1 mRNA (PMID 35811015)
- [S-(1,2-dichlorovinyl)cysteine affects the susceptibility to Lipopolysaccharides] which results in increased expression of BEND3P2 mRNA (PMID 35811015)
- [S-(1,2-dichlorovinyl)cysteine co-treated with Lipopolysaccharides] results in decreased expression of BEND3P2 mRNA (PMID 35811015)
- [S-(1,2-dichlorovinyl)cysteine affects the susceptibility to Lipopolysaccharides] which results in increased expression of BFSP1 mRNA (PMID 35811015)
- [S-(1,2-dichlorovinyl)cysteine affects the susceptibility to Lipopolysaccharides] which results in increased expression of BHLHE40 mRNA (PMID 35811015)
- S-(1,2-dichlorovinyl)cysteine inhibits the reaction [Lipopolysaccharides results in increased expression of BHLHE41 mRNA] (PMID 35811015)
- [NAT10 protein affects the susceptibility to Lipopolysaccharides] which affects the expression of BIRC3 mRNA (PMID 35877022)
- [S-(1,2-dichlorovinyl)cysteine co-treated with Lipopolysaccharides] results in increased expression of BIRC3 mRNA (PMID 35811015)
- S-(1,2-dichlorovinyl)cysteine inhibits the reaction [Lipopolysaccharides results in increased expression of BIRC3 mRNA] (PMID 35811015)
- [S-(1,2-dichlorovinyl)cysteine co-treated with Lipopolysaccharides] results in decreased expression of BIRC7 mRNA (PMID 35811015)
- [S-(1,2-dichlorovinyl)cysteine affects the susceptibility to Lipopolysaccharides] which results in increased expression of BLACE mRNA (PMID 35811015)
- [Lipopolysaccharides co-treated with Resveratrol] results in decreased expression of BLNK mRNA (PMID 26667767)
- S-(1,2-dichlorovinyl)cysteine inhibits the reaction [Lipopolysaccharides results in decreased expression of BLNK mRNA] (PMID 35811015)
- [S-(1,2-dichlorovinyl)cysteine affects the susceptibility to Lipopolysaccharides] which results in increased expression of BLVRA mRNA (PMID 35811015)
- [S-(1,2-dichlorovinyl)cysteine affects the susceptibility to Lipopolysaccharides] which results in increased expression of BMI1 mRNA (PMID 35811015)
- [S-(1,2-dichlorovinyl)cysteine co-treated with Lipopolysaccharides] results in increased expression of BMP10 mRNA (PMID 35811015)
- [S-(1,2-dichlorovinyl)cysteine affects the susceptibility to Lipopolysaccharides] which results in increased expression of BMP2 mRNA (PMID 35811015)
- Triclosan promotes the reaction [Lipopolysaccharides results in increased expression of BMP2 mRNA] (PMID 20507366)
- [Lipopolysaccharides co-treated with Resveratrol] results in decreased expression of BMP2K mRNA (PMID 26667767)
- [S-(1,2-dichlorovinyl)cysteine co-treated with Lipopolysaccharides] results in decreased expression of BMP4 mRNA (PMID 35811015)
- [S-(1,2-dichlorovinyl)cysteine affects the susceptibility to Lipopolysaccharides] which results in increased expression of BMP5 mRNA (PMID 35811015)
- [S-(1,2-dichlorovinyl)cysteine co-treated with Lipopolysaccharides] results in increased expression of BMP5 mRNA (PMID 35811015)
- [S-(1,2-dichlorovinyl)cysteine affects the susceptibility to Lipopolysaccharides] which results in increased expression of BMP6 mRNA (PMID 35811015)
- [S-(1,2-dichlorovinyl)cysteine co-treated with Lipopolysaccharides] results in increased expression of BMP6 mRNA (PMID 35811015)
- Triclosan promotes the reaction [Lipopolysaccharides results in increased expression of BMP6 mRNA] (PMID 20507366)
- [S-(1,2-dichlorovinyl)cysteine affects the susceptibility to Lipopolysaccharides] which results in increased expression of BMP8A mRNA (PMID 35811015)
- [S-(1,2-dichlorovinyl)cysteine affects the susceptibility to Lipopolysaccharides] which results in increased expression of BMP8B mRNA (PMID 35811015)
- [S-(1,2-dichlorovinyl)cysteine co-treated with Lipopolysaccharides] results in decreased expression of BMP8B mRNA (PMID 35811015)
- [S-(1,2-dichlorovinyl)cysteine co-treated with Lipopolysaccharides] results in increased expression of BMPER mRNA (PMID 35811015)
- [S-(1,2-dichlorovinyl)cysteine affects the susceptibility to Lipopolysaccharides] which results in increased expression of BMS1P17 mRNA (PMID 35811015)
- [S-(1,2-dichlorovinyl)cysteine co-treated with Lipopolysaccharides] results in increased expression of BMS1P17 mRNA (PMID 35811015)
- [S-(1,2-dichlorovinyl)cysteine affects the susceptibility to Lipopolysaccharides] which results in increased expression of BNIP3P2 mRNA (PMID 35811015)
- [S-(1,2-dichlorovinyl)cysteine affects the susceptibility to Lipopolysaccharides] which results in increased expression of BNIP5 mRNA (PMID 35811015)
- [S-(1,2-dichlorovinyl)cysteine co-treated with Lipopolysaccharides] results in decreased expression of BOC mRNA (PMID 35811015)
- [S-(1,2-dichlorovinyl)cysteine affects the susceptibility to Lipopolysaccharides] which results in increased expression of BOK mRNA (PMID 35811015)
- [S-(1,2-dichlorovinyl)cysteine co-treated with Lipopolysaccharides] results in increased expression of BRCA2 mRNA (PMID 35811015)
- [NAT10 protein affects the susceptibility to Lipopolysaccharides] which affects the expression of BSG mRNA (PMID 35877022)
- [S-(1,2-dichlorovinyl)cysteine affects the susceptibility to Lipopolysaccharides] which results in increased expression of BSN-DT mRNA (PMID 35811015)
- [S-(1,2-dichlorovinyl)cysteine affects the susceptibility to Lipopolysaccharides] which results in increased expression of BTG3 mRNA (PMID 35811015)
- [S-(1,2-dichlorovinyl)cysteine affects the susceptibility to Lipopolysaccharides] which results in increased expression of BTNL8 mRNA (PMID 35811015)
- [S-(1,2-dichlorovinyl)cysteine co-treated with Lipopolysaccharides] results in increased expression of BTNL8 mRNA (PMID 35811015)
- [Lipopolysaccharides co-treated with Resveratrol] results in decreased expression of BZW1 mRNA (PMID 26667767)
- S-(1,2-dichlorovinyl)cysteine inhibits the reaction [Lipopolysaccharides results in increased expression of C10ORF67 mRNA] (PMID 35811015)
- [S-(1,2-dichlorovinyl)cysteine affects the susceptibility to Lipopolysaccharides] which results in increased expression of C10ORF95 mRNA (PMID 35811015)
- [S-(1,2-dichlorovinyl)cysteine affects the susceptibility to Lipopolysaccharides] which results in increased expression of C11ORF21 mRNA (PMID 35811015)
- [S-(1,2-dichlorovinyl)cysteine affects the susceptibility to Lipopolysaccharides] which results in increased expression of C12ORF50 mRNA (PMID 35811015)
- [S-(1,2-dichlorovinyl)cysteine co-treated with Lipopolysaccharides] results in increased expression of C12ORF50 mRNA (PMID 35811015)
- [S-(1,2-dichlorovinyl)cysteine affects the susceptibility to Lipopolysaccharides] which results in increased expression of C12ORF56 mRNA (PMID 35811015)
- [S-(1,2-dichlorovinyl)cysteine affects the susceptibility to Lipopolysaccharides] which results in increased expression of C16ORF54 mRNA (PMID 35811015)
- [S-(1,2-dichlorovinyl)cysteine co-treated with Lipopolysaccharides] results in decreased expression of C16ORF54 mRNA (PMID 35811015)
- [S-(1,2-dichlorovinyl)cysteine co-treated with Lipopolysaccharides] results in decreased expression of C16ORF74 mRNA (PMID 35811015)
- [S-(1,2-dichlorovinyl)cysteine affects the susceptibility to Lipopolysaccharides] which results in increased expression of C17ORF113 mRNA (PMID 35811015)
- [S-(1,2-dichlorovinyl)cysteine co-treated with Lipopolysaccharides] results in increased expression of C19ORF84 mRNA (PMID 35811015)
- [S-(1,2-dichlorovinyl)cysteine affects the susceptibility to Lipopolysaccharides] which results in increased expression of C1GALT1C1L mRNA (PMID 35811015)
- [S-(1,2-dichlorovinyl)cysteine affects the susceptibility to Lipopolysaccharides] which results in increased expression of C1ORF116 mRNA (PMID 35811015)
- [S-(1,2-dichlorovinyl)cysteine co-treated with Lipopolysaccharides] results in increased expression of C1ORF116 mRNA (PMID 35811015)
- S-(1,2-dichlorovinyl)cysteine inhibits the reaction [Lipopolysaccharides results in decreased expression of C1ORF220 mRNA] (PMID 35811015)
- S-(1,2-dichlorovinyl)cysteine inhibits the reaction [Lipopolysaccharides results in increased expression of C1QL2 mRNA] (PMID 35811015)
- [S-(1,2-dichlorovinyl)cysteine co-treated with Lipopolysaccharides] results in increased expression of C1QTNF1 mRNA (PMID 35811015)
- S-(1,2-dichlorovinyl)cysteine inhibits the reaction [Lipopolysaccharides results in increased expression of C1QTNF1 mRNA] (PMID 35811015)
- [S-(1,2-dichlorovinyl)cysteine co-treated with Lipopolysaccharides] results in increased expression of C22ORF42 mRNA (PMID 35811015)
- S-(1,2-dichlorovinyl)cysteine inhibits the reaction [Lipopolysaccharides results in increased expression of C2CD4A mRNA] (PMID 35811015)
- [S-(1,2-dichlorovinyl)cysteine co-treated with Lipopolysaccharides] results in increased expression of C2CD4B mRNA (PMID 35811015)
- S-(1,2-dichlorovinyl)cysteine inhibits the reaction [Lipopolysaccharides results in increased expression of C2CD4B mRNA] (PMID 35811015)
- [S-(1,2-dichlorovinyl)cysteine co-treated with Lipopolysaccharides] results in decreased expression of C2CD4C mRNA (PMID 35811015)
- S-(1,2-dichlorovinyl)cysteine inhibits the reaction [Lipopolysaccharides results in increased expression of C2ORF72 mRNA] (PMID 35811015)
- [S-(1,2-dichlorovinyl)cysteine co-treated with Lipopolysaccharides] results in decreased expression of C3AR1 mRNA (PMID 35811015)
- [Lipopolysaccharides co-treated with Resveratrol] results in decreased expression of C3ORF52 mRNA (PMID 26667767)
- S-(1,2-dichlorovinyl)cysteine inhibits the reaction [Lipopolysaccharides results in increased expression of C3ORF52 mRNA] (PMID 35811015)
- [S-(1,2-dichlorovinyl)cysteine co-treated with Lipopolysaccharides] results in increased expression of C4ORF54 mRNA (PMID 35811015)
- [S-(1,2-dichlorovinyl)cysteine affects the susceptibility to Lipopolysaccharides] which results in increased expression of C5ORF58 mRNA (PMID 35811015)
- [S-(1,2-dichlorovinyl)cysteine co-treated with Lipopolysaccharides] results in increased expression of C5ORF67 mRNA (PMID 35811015)
- [S-(1,2-dichlorovinyl)cysteine affects the susceptibility to Lipopolysaccharides] which results in increased expression of C9ORF152 mRNA (PMID 35811015)
- [S-(1,2-dichlorovinyl)cysteine co-treated with Lipopolysaccharides] results in increased expression of C9ORF152 mRNA (PMID 35811015)
- [NAT10 protein affects the susceptibility to Lipopolysaccharides] which affects the expression of CA12 mRNA (PMID 35877022)
- [S-(1,2-dichlorovinyl)cysteine affects the susceptibility to Lipopolysaccharides] which results in increased expression of CA13 mRNA (PMID 35811015)
- [S-(1,2-dichlorovinyl)cysteine affects the susceptibility to Lipopolysaccharides] which results in increased expression of CA8 mRNA (PMID 35811015)
- [S-(1,2-dichlorovinyl)cysteine co-treated with Lipopolysaccharides] results in increased expression of CA8 mRNA (PMID 35811015)
- [Oxygen deficiency co-treated with Lipopolysaccharides] results in increased expression of CA9 mRNA (PMID 40024754)
- [S-(1,2-dichlorovinyl)cysteine affects the susceptibility to Lipopolysaccharides] which results in increased expression of CACFD1 mRNA (PMID 35811015)
- [S-(1,2-dichlorovinyl)cysteine co-treated with Lipopolysaccharides] results in decreased expression of CACFD1 mRNA (PMID 35811015)
- [S-(1,2-dichlorovinyl)cysteine affects the susceptibility to Lipopolysaccharides] which results in increased expression of CACHD1 mRNA (PMID 35811015)
- [S-(1,2-dichlorovinyl)cysteine co-treated with Lipopolysaccharides] results in increased expression of CACHD1 mRNA (PMID 35811015)
- [S-(1,2-dichlorovinyl)cysteine co-treated with Lipopolysaccharides] results in decreased expression of CACNA2D3 mRNA (PMID 35811015)
- [S-(1,2-dichlorovinyl)cysteine co-treated with Lipopolysaccharides] results in decreased expression of CACNB2 mRNA (PMID 35811015)
- [S-(1,2-dichlorovinyl)cysteine affects the susceptibility to Lipopolysaccharides] which results in increased expression of CACNB4 mRNA (PMID 35811015)
- [S-(1,2-dichlorovinyl)cysteine co-treated with Lipopolysaccharides] results in decreased expression of CACNB4 mRNA (PMID 35811015)
- S-(1,2-dichlorovinyl)cysteine inhibits the reaction [Lipopolysaccharides results in increased expression of CACNG4 mRNA] (PMID 35811015)
- 2-aminoethoxydiphenyl borate inhibits the reaction [Lipopolysaccharides results in increased expression of CALCA mRNA] (PMID 20682585)
- Calcium promotes the reaction [Lipopolysaccharides results in increased expression of CALCA mRNA] (PMID 20682585)
- [Ionomycin co-treated with Lipopolysaccharides] results in increased expression of CALCA protein (PMID 20682585)
- Ionomycin promotes the reaction [Lipopolysaccharides results in increased expression of CALCA mRNA] (PMID 20682585)
- Thapsigargin promotes the reaction [Lipopolysaccharides results in increased expression of CALCA mRNA] (PMID 20682585)
- Verapamil inhibits the reaction [[Ionomycin co-treated with Lipopolysaccharides] results in increased expression of CALCA protein] (PMID 20682585)
- Verapamil inhibits the reaction [Lipopolysaccharides results in increased expression of CALCA mRNA] (PMID 20682585)
- [Lipopolysaccharides co-treated with CSF1 protein] results in increased expression of CALCR protein (PMID 21127049)
- [S-(1,2-dichlorovinyl)cysteine affects the susceptibility to Lipopolysaccharides] which results in increased expression of CALHM2 mRNA (PMID 35811015)
- [S-(1,2-dichlorovinyl)cysteine co-treated with Lipopolysaccharides] results in decreased expression of CALHM2 mRNA (PMID 35811015)
- [S-(1,2-dichlorovinyl)cysteine affects the susceptibility to Lipopolysaccharides] which results in increased expression of CALHM5 mRNA (PMID 35811015)
- [NAT10 protein affects the susceptibility to Lipopolysaccharides] which affects the expression of CALR mRNA (PMID 35877022)
- [S-(1,2-dichlorovinyl)cysteine affects the susceptibility to Lipopolysaccharides] which results in increased expression of CALR4P mRNA (PMID 35811015)
- [S-(1,2-dichlorovinyl)cysteine co-treated with Lipopolysaccharides] results in increased expression of CALR4P mRNA (PMID 35811015)
- [S-(1,2-dichlorovinyl)cysteine co-treated with Lipopolysaccharides] results in increased expression of CALY mRNA (PMID 35811015)
- [S-(1,2-dichlorovinyl)cysteine co-treated with Lipopolysaccharides] results in decreased expression of CAMK1 mRNA (PMID 35811015)
- [S-(1,2-dichlorovinyl)cysteine affects the susceptibility to Lipopolysaccharides] which results in increased expression of CAMK1G mRNA (PMID 35811015)
- [S-(1,2-dichlorovinyl)cysteine affects the susceptibility to Lipopolysaccharides] which results in increased expression of CAMK2G mRNA (PMID 35811015)
- [S-(1,2-dichlorovinyl)cysteine co-treated with Lipopolysaccharides] results in decreased expression of CAMK2G mRNA (PMID 35811015)
- [S-(1,2-dichlorovinyl)cysteine affects the susceptibility to Lipopolysaccharides] which results in increased expression of CAMK2N1 mRNA (PMID 35811015)
- [S-(1,2-dichlorovinyl)cysteine co-treated with Lipopolysaccharides] results in decreased expression of CAMK2N1 mRNA (PMID 35811015)
- [S-(1,2-dichlorovinyl)cysteine affects the susceptibility to Lipopolysaccharides] which results in increased expression of CAMK4 mRNA (PMID 35811015)
